PAR4-mediated thrombin signaling events
Source: NCI Pathway Interaction Database, through Pathway Commons. Organism: Homo sapiens.
Genes (17): F2, F2RL2, F2RL3, GNA11, GNA13, GNA14, GNA15, GNAQ, GNB1, GNG2, MYL2, PLCB1, PLCB2, PLCB3, RHOA, ROCK1, ROCK2
Small molecules (2): 1D-myo-inositol 1,4,5-trisphosphate; GTP
Pathway Commons derived these pairs by rule from the database's reactions. Any PMIDs belong to those reactions, and may not test the pair.

Relations between its molecules:
GTP affects PLCB2 [PMID 1328213, 8316840, 9115251, 9799233, 10212262, 10766244 and 6 more]; ROCK1 [PMID 8641286, 9482732, 10364236, 10769020, 11336673, 11779461 and 14 more]; ROCK2 [PMID 8641286, 9482732, 10364236, 14528298, 16601072, 17446864 and 3 more].
F2 changes the state of F2RL3 [PMID 1672265, 9087410, 9618465, 9716134, 10766244, 10779527 and 2 more].
F2RL2 changes the state of F2RL3 [PMID 9618465, 9716134, 10766244, 10779527, 10820018, 12869501]; GNA13, GNB1, GNG2 [PMID 8290554, 10922491, 14528298, 17376866].
F2RL3 changes the state of GNA11, GNA14, GNA15, GNAQ [PMID 1328213, 7729552, 8132575, 8290554, 8458876, 8982657 and 5 more]; GNA13 [PMID 8290554, 10922491, 14528298, 17376866]; GNB1, GNG2 [PMID 1328213, 7729552, 8132575, 8290554, 8458876, 8982657 and 8 more].
Each of GNA11, GNA14, GNA15, GNAQ changes the state of PLCB2 [PMID 1328213, 8316840, 9115251, 10766244, 10779527, 12039967 and 2 more].
GNA13 changes the state of RHOA [PMID 7479768, 7721814, 7753201, 8276860, 8643598, 8810315 and 91 more].
GNB1 changes the state of PLCB2 [PMID 1328213, 8316840, 10766244, 10779527, 12039967, 12716374 and 2 more].
GNG2 changes the state of PLCB2 [PMID 1328213, 8316840, 10212262, 10766244, 10779527, 12039967 and 3 more].
RHOA changes the state of ROCK1 [PMID 8641286, 9482732, 10364236, 10769020, 11336673, 11779461 and 14 more]; ROCK2 [PMID 8641286, 9482732, 10364236, 14528298, 16601072, 17446864 and 3 more].
ROCK1 changes the state of MYL2 [PMID 8662509, 8702756, 11307824, 14528298, 15882626, 16030252 and 2 more].
ROCK1 controls phosphorylation of MYL2 [PMID 8662509, 8702756, 11307824, 14528298, 19625450].
ROCK2 controls phosphorylation of MYL2 [PMID 8662509, 8702756, 11307824, 14528298, 19625450, 19764811 and 2 more].
Each of PLCB1, PLCB2, PLCB3 controls production of 1D-myo-inositol 1,4,5-trisphosphate [PMID 1319997, 1328213, 1708307, 2558572, 3144974, 7683662 and 35 more].
Found in complexes with one another: GNA11, GNB1, GNG2 [PMID 7972043, 9238069, 10518015, 15004227, 15782186, 16099817 and 3 more].
Found in complexes with one another: GNA13, GNB1, GNG2.
Found in complexes with one another: GNA14, GNB1, GNG2.
Found in complexes with one another: GNA15, GNB1, GNG2.
Found in complexes with one another: GNAQ, GNB1, GNG2 [PMID 15004227].
Found in complexes with one another: F2, F2RL2.